SYT4 (Homo sapiens): relations recorded in Comparative Toxicogenomics Database
Pathway Commons computed the links between genes from records about chemicals. Many just mean that two genes share a chemical or a treatment in the cited papers.

SYT4 has its expression controlled by NOG [PMID 27188386].
SYT4 is affected by 2-methylcholine [PMID 21179406]; 2-palmitoylglycerol [PMID 37199045]; Arsenic Trioxide [PMID 26705709]; S-(1,2-dichlorovinyl)-L-cysteine [PMID 35811015]; aflatoxin B1 [PMID 27153756]; atrazine [PMID 22378314]; benzo[a]pyrene [PMID 27901495]; bisphenol A [PMID 31601247]; dioxygen [PMID 24236059]; dorsomorphin [PMID 27188386]; fulvestrant [PMID 31601247]; lead(0) [PMID 28903495]; lipopolysaccharide [PMID 35811015]; panobinostat [PMID 26272509, 27188386]; thalidomide [PMID 32756504]; trichostatin A [PMID 24935251]; valproic acid [PMID 15901671, 23179753, 24935251, 25979313, 26272509, 27188386 and 2 more]; venlafaxine hydrochloride [PMID 16341940]; vorinostat [PMID 26272509, 27188386].